Pathway figure: BMP signaling requirements in mucociliary cell types
Paper: Signaling control of mucociliary epithelia: Stem cells, cell fates and the plasticity of cell identity in development and disease. Peter Walentek. Cells Tissues Organs. ;211(6):736-753. PMC8546001, F4
Candidate Homo sapiens genes, from OCR of the figure and alias matching: SMAD5, SMAD1, SMAD4
Candidate Mus musculus genes, from OCR of the figure and alias matching: Smad5, Smad1, Smad4

Caption: (A) Simplified schematic representation of the BMP pathway. BMP ligand dimers bind Type I/Type II transmembrane receptors. Activated Type II receptor cross-autophosphorylates Type I intracellularly, which, in turn, activates Smad proteins by phosphorylation. Activated Smad1/5/8 then binds Smad4 and the complex can enter the nucleus, bind to DNA and activate target gene expression. (B) Schematic representation of proposed BMP regulated events in vertebrate mucociliary epithelia. Yellow triangle indicates increasing BMP levels in migration and differentiated cells. Low/no BMP signaling is required in basal cells for maintenance and proliferation, while elevated BMP signaling levels are observed during migration and insertion of cell types into the epithelial cell layer during differentiation.
